Guanosine + Orthophosphate = Guanine + D-Ribose 1-phosphate ( Purine nucleotides and Nucleosides metabolism )

Organism: Homo sapiens
Source: INOH (Pathway Commons 12) MI0030887

Steps:

(1) Transference
Inputs: Guanine + D-Ribose 1-phosphate
Outputs: Guanosine + Orthophosphate
Reversible.
Takes place in: cell
Enzyme or catalyst: NP (PNP)
Follows, from another pathway: Deoxy-guanosine + Orthophosphate = 2-Deoxy-D-ribose 1-phosphate + Guanine ( Purine nucleotides and Nucleosides metabolism ); GMP + Pyrophosphate = Guanine + D-5-Phospho-ribosyl 1-diphosphate ( Purine nucleotides and Nucleosides metabolism )

Participating genes (1): PNP